Integrated Expression Profiling and Genome-Wide Analysis of ChREBP Targets Reveals the Dual Role for ChREBP in Glucose-Regulated Gene Expression
Integrated Expression Profiling and Genome-Wide Analysis of ChREBP Targets Reveals the Dual Role for ChREBP in Glucose-Regulated Gene Expression. Yun-Seung Jeong, et al. PLoS One. 2011;6(7):e22544. PMC3141076, F6

A schematic of the de novo lipogenesis pathway is shown. Direct targets of ChREBP identified by ChIP-seq are indicated in boldface type. GKRP, glucokinase regulatory protein; G6Pase, glucose-6-phosphatase, catalytic subunit; GAPDH, glyceraldehyde-3-phosphate dehydrogenase; PKLR, pyruvate kinase, liver and RBC; PCK1, phosphoenolpyruvate carboxykinase1; LDH, lactate dehydrogenase A; DCT, dicarboxylate transporter; PDK2, pyruvate dehydrogenase kinase isozyme2; PDH, pyruvate dehydrogenase; SDHAP3, succinate dehydrogenase complex, subunit A; FASN, fatty acid synthase; SCD1, stearoyl-CoA desaturase 1; GPD1, glycerol-3-phosphate dehydrogenase 1 (soluble); MOGAT2, monoacylglycerol O-acyltransferase 2; DGAT2, diacylglycerol O-acyltransferase homolog 2.

Automatic matches of the figure's words to Homo sapiens gene names (unchecked): DGAT2, MOGAT2, GPD1, GAPDH, FASN, PDK2, PCK1, PKLR, SDHAP3, DCT
Automatic matches of the figure's words to Mus musculus gene names (unchecked): Dgat2, Mogat2, Gpd1, Gapdh, Scd1, Fasn, Pdk2, Acc, Pck1, Pklr, It, Dct
